MNXR179342: GLUTATHIONE-PEROXIDASE-RXN

Reaction: glutathione disulfide = 2 glutathione + H2O2
Not balanced or not checked.
Compounds:
- glutathione disulfide (MNXM1371191; chebi:58297), C20H30N6O12S2, charge -2, SMILES [NH3+][C@@H](CCC(=O)N[C@@H](CSSC[C@H](NC(=O)CC[C@H]([NH3+])C(=O)[O-])C(=O)NCC(=O)[O-])C(=O)NCC(=O)[O-])C(=O)[O-]
- glutathione (MNXM490899; chebi:57925), C10H16N3O6S, charge -1, SMILES [NH3+][C@@H](CCC(=O)N[C@@H](CS)C(=O)NCC(=O)[O-])C(=O)[O-]
- H2O2 (MNXM732620; chebi:16240), H2O2, charge 0, SMILES [H]OO[H]

The same reaction in each source database:
- ModelSEED rxn30681 (GLUTATHIONE-PEROXIDASE-RXN; reac_373): H2O2 + 2 GSH = Oxidized glutathione
